A biochemical reaction

Equation:
ADP + alpha-D-Ribose 1-phosphate <=> AMP + D-Ribose 1,5-bisphosphate

Compounds:
- ADP (C00008, C10H15N5O10P2)
- AMP (C00020, C10H14N5O7P)
- alpha-D-Ribose 1-phosphate (C00620, C5H11O8P)
- D-Ribose 1,5-bisphosphate (C01151, C5H12O11P2)

Substrate-product pairs:
- alpha-D-Ribose 1-phosphate / D-Ribose 1,5-bisphosphate (RC00017)

Pathways:
- Pentose phosphate pathway (map00030)
- Metabolic pathways (map01100)

Modules:
- Pentose bisphosphate pathway (nucleoside degradation), archaea, nucleoside/NMP => 3-PGA/glycerone phosphate (M00968)

Name of this reaction: ADP:alpha-D-ribose-1-phosphate 5-phosphotransferase
KEGG reaction R11535

Enzymes:
- alpha-D-ribose-1-phosphate 5-kinase (ADP) (EC 2.7.1.212)

Orthologs:
- alpha-D-ribose-1-phosphate 5-kinase (ADP) (K21056)

Cross-references:
- RHEA: 49419
